dTDP-beta-D-fucofuranose biosynthesis (MetaCyc pathway; reactions matched in BKMS-react)

1. dTDP-alpha-D-fucopyranose + NADP+ = dTDP-4-dehydro-6-deoxy-alpha-D-glucose + NADPH + H+
   enzyme: dTDP-4-dehydro-6-deoxyglucose reductase (EC 1.1.1.266); dTDP-4-dehydro-6-deoxyglucose reductase [NAD(P)H] (EC 1.1.1.B28)
   note: natural substrates
   ids: KEGG R05687; MetaCyc 1.1.1.266-RXN,RXN-14532; BRENDA BR26046
2. dTDP-alpha-D-fucopyranose + NAD+ = dTDP-4-dehydro-6-deoxy-alpha-D-glucose + NADH + H+
   enzyme: dTDP-4-dehydro-6-deoxyglucose reductase (EC 1.1.1.266)
   note: natural substrates
   ids: MetaCyc RXN-14532_WOP; BRENDA BR26046_WOP
3. dTDP-alpha-D-fucopyranose = dTDP-beta-D-fucofuranose
   enzyme: dTDP-fucopyranose mutase (EC 5.4.99.59)
   note: natural substrates
   ids: MetaCyc RXN-14533
4. dTTP + alpha-D-glucose 1-phosphate = diphosphate + dTDP-alpha-D-glucose
   enzyme: glucose-1-phosphate thymidylyltransferase (EC 2.7.7.24) [Escherichia coli K-12 rfbA, rffH; Bacillus subtilis subsp. subtilis str. 168 rmlA]; UTP-monosaccharide-1-phosphate uridylyltransferase (EC 2.7.7.64) [Arabidopsis thaliana USP]; UTP-glucose-1-phosphate uridylyltransferase (EC 2.7.7.9) [Homo sapiens UGP2; Mus musculus Ugp2; Saccharomyces cerevisiae S288C UGP1, YHL012W; Escherichia coli K-12 galF, galU; Arabidopsis thaliana GLCNAC1PUT2, UGP1, UGP2, UGP3; Bacillus subtilis subsp. subtilis str. 168 gtaB, yngB, ytdA]
   note: natural substrates
   ids: KEGG R02328; MetaCyc DTDPGLUCOSEPP-RXN; SABIO-RK 2281,8935; BRENDA BR47871,BS426212
5. dTDP-alpha-D-glucose = dTDP-4-dehydro-6-deoxy-alpha-D-glucose + H2O
   enzyme: dTDP-glucose 4,6-dehydratase (EC 4.2.1.46) [Escherichia coli K-12 rfbB, rffG; Bacillus subtilis subsp. subtilis str. 168 rfbB]; UDP-glucose 4,6-dehydratase (EC 4.2.1.76) [Homo sapiens TGDS; Mus musculus Tgds; Arabidopsis thaliana RHM1, RHM2, RHM3]
   note: natural substrates
   ids: KEGG R06513; MetaCyc DTDPGLUCDEHYDRAT-RXN; SABIO-RK 2648,8948; BRENDA BR425
Gene names in square brackets are Swiss-Prot proteins with that EC number.